Organism: Homo sapiens

Regulation collected from pathway and interaction resources:
1. FOXP3 (Forkhead box protein P3) regulates transcription of [this gene product] [HTRIdb; PMID 20554955]
2. hsa-miR-455-3p targets the mRNA of [this gene product] [miRTarBase; PMID 38819228]
3. Binding partners, no direction known: ARRDC3 [HuRI, IntAct; PMID 25416956, 32296183]; FAM168A [HuRI, IntAct; PMID 25416956, 31515488]; MAGEA11 [HPRD, SPIKE; PMID 16189514]; UBC [HINT, Lit-BM-17; PMID 18954305, 23827681, 25590432, 29576527]

Intercellular roles and location: intracellular

Target: OTUB2
Identifier: Q96DC9
Protein name: Ubiquitin thioesterase OTUB2